5,6-dihydrouracil (Homo sapiens): relations recorded in Recon X
These relations were computed from reaction records, so a cited paper may support only one of the underlying steps.

5,6-dihydrouracil is produced from uracil [PMID 1260500, 1512248, 8083224, 8221682].
5,6-dihydrouracil is used to produce N-carbamoyl-beta-alaninate [PMID 8973361, 9718352]; uracil [PMID 1260500, 1512248, 8221682].